# Cd36
Organism: Rattus norvegicus
Protein name: Platelet glycoprotein 4

Ligands in cell-cell communication lists:
- Adamts13: listed by ConnectomeDB2025; inferred from the human pair; PMID 19389207
- Comp (Cartilage oligomeric matrix protein): listed by ConnectomeDB2025; inferred from the human pair; PMID 30231922
- Ly6h: listed by ConnectomeDB2025; inferred from the human pair; PMID 36178190
- Nrn1 (Neuritin): listed by ConnectomeDB2025; inferred from the human pair; PMID 36178190
- S100a8 (Protein S100-A8): listed by ConnectomeDB2025; inferred from the human pair; PMID 11141076
- S100a9 (Protein S100-A9): listed by ConnectomeDB2025; inferred from the human pair; PMID 11141076
- Scrg1 (Scrapie-responsive protein 1): listed by ConnectomeDB2025; inferred from the human pair; PMID 36178190
- Thbs1: listed by ConnectomeDB2025; PMID 10487979, 10772961, 1379600, 21536744, 33997182
- Thbs2: listed by ConnectomeDB2025; inferred from the human pair; PMID 20714802
- Vwc2l: listed by ConnectomeDB2025; inferred from the human pair; PMID 36178190